TCE (cpd04167) in ModelSEED biochemistry

formula C2HCl3, charge 0, mass 130.0; SMILES ClC=C(Cl)Cl; InChIKey XSTXAVWGXDQKEL-UHFFFAOYSA-N

Synonyms: 1,1,2-trichloroethene; 1,1-dichloro-2-chloroethylene; Narcogen; Trichloraethen; Trichloraethylen; Trichloroethene; Trichloroethylene; acetylene trichloride

KEGG C06790; MetaCyc TRICHLOROETHENE; ChEBI 16602

Formed in:
- H+ + PCE <=> Cl- + TCE (rxn03790, EC 1.97.1.8)
Consumed in:
- H+ + TCE <=> Cl- + trans-1,2-Dichloroethene (rxn03791, EC 1.97.1.8)
- H+ + TCE <=> Cl- + cis-1,2-Dichloroethene (rxn03792, EC 1.97.1.8)
- NADPH + O2 + H+ + TCE => H2O + NADP + TCE epoxide (rxn04901, EC 1.14.14.1)
- NADPH + O2 + H+ + TCE => H2O + NADP + Chloral (rxn04902, EC 1.14.14.1)
- GSH + TCE <=> H+ + Cl- + DCVG (rxn04903, EC 2.5.1.18)
- Cl- + TCE + A <=> PCE + AH2 (rxn06965, EC 1.97.1.8)
- NADH + O2 + H+ + TCE => H2O + NAD + TCE epoxide (rxn16003, EC 1.14.13.-)
- TCE => Chloral (rxn16008, EC 1.14.-.-)
- TCE => TCE epoxide (rxn16009, EC 1.14.-.-)
- H2O + TCE => Glyoxalate + 3 Cl- (rxn16013, EC 1.14.12.11)
- 2 H2O + TCE => Formate + 3 Cl- (rxn16014, EC 1.14.12.11)
- H+ + Cl- + TCE + Acceptor <=> PCE + Donor-H2 (rxn17374, EC 1.97.1.8)
- 2 H2O + TCE => 5 H+ + Trichloroacetate (rxn25395)
- NADPH + O2 + TCE => NADP + H+ + Cl- + Dichloroacetate (rxn25396, EC 1.21.21.-)
- H2O + TCE <=> Trichloroethanol (rxn25398)
- TCE + Donor-H2 <=> H+ + Cl- + cis-1,2-Dichloroethene + Acceptor (rxn27278, EC 1.21.99.5, 1.21.99.M1)
- H2O + NADH + O2 + TCE => NAD + Glyoxalate + 3 H+ + 3 Cl- (rxn39929)
- 2 H2O + NADH + O2 + TCE => NAD + 2 Formate + 4 H+ + 3 Cl- (rxn39930)
- 2 NADPH + O2 + 2 H+ + TCE => H2O + 2 NADP + Trichloroethanol (rxn43153)
- O2 + TCE => H+ + Trichloroacetate (rxn47103)
- Cl- + TCE + Sulfur-Acceptors <=> H+ + PCE + Donor-H2 (rxn49342)
- H+ + TCE + Donor-H2 <=> Cl- + cis-1,2-Dichloroethene + Sulfur-Acceptors (rxn56439)